BioModels BIOMD0000000358: Stortelder1997 - Thrombin Generation Amidolytic Activity

Organism: Eukaryota
Annotated as: GO:0007596

Stortelder1997 - Thrombin Generation Amidolytic Activity
Mathematical modelling of a part of the blood coagulation mechanism.
This model is described in the article:
Mathematical modelling in blood coagulation : simulation and parameter estimation.
Stortelder W.J.H., Hemker P.W., Hemker, H.C.
CWI. Modelling, Analysis and Simulation, No. R 9720, p.1-11.
Abstract:
This paper describes the mathematical modelling of a part of the blood coagulation mechanism. The model includes the activation of factor X by a purified enzyme from Russel's Viper Venom (RVV), factor V and prothrombin, and also comprises the inactivation of the products formed. In this study we assume that in principle the mechanism of the process is known. However, the exact structure of the mechanism is unknown, and the process still can be described by different mathematical models. These models are put to test by measuring their capacity to explain the course of thrombin generation as observed in plasma after recalcification in presence of RVV. The mechanism studied is mathematically modelled as a system of differential-algebraic equations (DAEs). Each candidate model contains some freedom, which is expressed in the model equations by the presence of unknown parameters. For example, reaction constants or initial concentrations are unknown. The goal of parameter estimation is to determine these unknown parameters in such a way that the theoretical (i.e., computed) results fit the experimental data within measurement accuracy and to judge which modifications of the chemical reaction scheme allow the best fit. We present results on model discrimination and estimation of reaction constants, which are hard to obtain in another way.

Compartments: compartment_1 (size 1)

Species
- X: initial 81.25; UniProt P00742 F10
- Xa: initial 0; UniProt P00742 F10
- Xa_ATIII: initial 0; UniProt P01008 SERPINC1; UniProt P00742 F10
- PL: initial 10
- PT: initial 0
- Va: initial 0; UniProt P12259 F5
- IIa: initial 0; UniProt P00734 F2
- V: initial 6.712; UniProt P12259 F5
- II: initial 509.3; UniProt P00734 F2
- IIa_alpha2M: initial 0; UniProt P01023 A2M; UniProt P00734 F2
- IIa_ATIII: initial 0; UniProt P00734 F2; UniProt P01008 SERPINC1
- RVV: initial 0.335

Reactions
1. R1: X => Xa
   essential activator: RVV
   rate = compartment_1 * HenriMichaelisMenten_irreversible_kcat(kcat_X, RVV, X, km_X)
2. R2: Xa => Xa_ATIII
   rate = compartment_1 * ki_Xa * Xa
3. R3: Va + Xa + PL <=> PT
   rate = compartment_1 * (k_PT * Va * Xa * PL - k_PL * PT)
4. R4: V => Va
   essential activator: IIa
   rate = compartment_1 * HenriMichaelisMenten_irreversible_kcat(kcat_V, IIa, V, km_V)
5. R5: II => IIa
   essential activator: PT
   rate = compartment_1 * HenriMichaelisMenten_irreversible_kcat(kcat_II, PT, II, km_II)
6. R6: II => IIa
   essential activator: Xa
   rate = compartment_1 * HenriMichaelisMenten_irreversible_kcat(kcat_2, Xa, II, km_2)
7. R7: IIa => IIa_alpha2M
   rate = compartment_1 * ki_IIaAlpha2M * IIa
8. R8: IIa => IIa_ATIII
   rate = compartment_1 * ki_IIaATIII * IIa

Rules and equations
- AmAct = IIa + 0.556 * IIa_alpha2M

Functions
- HenriMichaelisMenten_irreversible_kcat(kcat, enzyme, substrate, Km) = kcat * enzyme * substrate / (Km + substrate)

Parameters
kcat_X = 239.1; km_X = 23.65; ki_Xa = 4.531; k_PT = 122.9; k_PL = 801.4; kcat_V = 7.844; km_V = 149.7; kcat_II = 43.87; km_II = 62.25; kcat_2 = 12.4; km_2 = 0.06148; ki_IIaAlpha2M = 0.1762
ki_IIaATIII = 0.7859